Curated chemical-gene interactions, Comparative Toxicogenomics Database
Organism: Leucoraja erinaceus

The compound results in increased activity of protein:
- NR1H5 (PMID 17567710)

Compound: scymnol sulfate ester (MeSH C059448)
